Organism: Chlamydia caviae (strain ATCC VR-813 / DSM 19441 / 03DC25 / GPIC) (Chlamydophila caviae)

Member: Lipoprotein signal peptidase, gene lspA (CCA_00210), UniProt Q824E2, EC 3.4.23.36
  Release of signal peptides from bacterial membrane prolipoproteins. Hydrolyzes -Xaa-Yaa-Zaa-|-(S,diacylglyceryl)Cys-, in which Xaa is hydrophobic (preferably Leu), and Yaa (Ala or Ser) and Zaa (Gly or Ala) have small, neutral side chains.
  Location: Cell inner membrane; Multi-pass membrane protein
  Evidence for the pathway: by sequence model

Pathway: lipoprotein biosynthesis (signal peptide cleavage) (protein modification) in Chlamydia caviae (strain ATCC VR-813 / DSM 19441 / 03DC25 / GPIC) (Chlamydophila caviae).
